15-hydroxyprostaglandin-D dehydrogenase (NADP(+))
Rhea reaction RHEA:20744

Enzyme classification: EC 1.1.1.196, 15-hydroxyprostaglandin-D dehydrogenase (NADP(+))
Equation: prostaglandin D2 + NADP(+) = 15-oxoprostaglandin D2 + NADPH + H(+)
Left side:
- prostaglandin D2 [prostaglandin D2(1−)]: CHEBI:57406; formula C20H31O5, charge -1; SMILES CCCCC[C@H](O)/C=C/[C@H]1C(=O)C[C@H](O)[C@@H]1C/C=C\CCCC(=O)[O-]
- NADP(+) [NADP(3−)]: CHEBI:58349; formula C21H25N7O17P3, charge -3; SMILES NC(=O)c1ccc[n+]([C@@H]2O[C@H](COP(=O)([O-])OP(=O)([O-])OC[C@H]3O[C@@H](n4cnc5c(N)ncnc54)[C@H](OP(=O)([O-])[O-])[C@@H]3O)[C@@H](O)[C@H]2O)c1
Right side:
- 15-oxoprostaglandin D2 [15-dehydro-prostaglandin D2(1−)]: CHEBI:57408; formula C20H29O5, charge -1; SMILES CCCCCC(=O)/C=C/[C@H]1C(=O)C[C@H](O)[C@@H]1C/C=C\CCCC(=O)[O-]
- NADPH [NADPH(4−)]: CHEBI:57783; formula C21H26N7O17P3, charge -4; SMILES NC(=O)C1=CN([C@@H]2O[C@H](COP(=O)([O-])OP(=O)([O-])OC[C@H]3O[C@@H](n4cnc5c(N)ncnc54)[C@H](OP(=O)([O-])[O-])[C@@H]3O)[C@@H](O)[C@H]2O)C=CC1
- H(+) [hydron]: CHEBI:15378; formula H, charge 1; SMILES [H+]
Reaction SMILES (left to right): CCCCC[C@H](O)/C=C/[C@H]1C(=O)C[C@H](O)[C@@H]1C/C=C\CCCC(=O)[O-].NC(=O)C1=CC=C[N+]([C@@H]2O[C@H](COP(=O)([O-])OP(=O)([O-])OC[C@H]3O[C@@H](N4C=NC5=C4N=CN=C5N)[C@H](OP(=O)([O-])[O-])[C@@H]3O)[C@@H](O)[C@H]2O)=C1>>CCCCCC(=O)/C=C/[C@H]1C(=O)C[C@H](O)[C@@H]1C/C=C\CCCC(=O)[O-].NC(=O)C1=CN([C@@H]2O[C@H](COP(=O)([O-])OP(=O)([O-])OC[C@H]3O[C@@H](N4C=NC5=C4N=CN=C5N)[C@H](OP(=O)([O-])[O-])[C@@H]3O)[C@@H](O)[C@H]2O)C=CC1.[H+]
Status: approved, chemically balanced.
Gene Ontology function: GO:0047020 15-hydroxyprostaglandin-D dehydrogenase (NADP+) activity
Cross-references: MetaCyc 1.1.1.196-RXN; KEGG R02800
Specific form of: a secondary alcohol + NADP(+) = a ketone + NADPH + H(+) (RHEA:19257)

Enzymes curated in Swiss-Prot (8 proteins, 8 organisms):
- Sus scrofa (Pig): CBR1, Carbonyl reductase [NADPH] 1 (Q28960; physiological direction left-to-right; experimental; PMID:1597188)
- Bos taurus (Bovine): CBR1, Carbonyl reductase [NADPH] 1 (Q3SZD7; physiological direction left-to-right; by similarity)
- Homo sapiens (Human): CBR1, Carbonyl reductase [NADPH] 1 (P16152; physiological direction left-to-right; by similarity)
- Macaca fascicularis (Crab-eating macaque) (Cynomolgus monkey): CBR1, Carbonyl reductase [NADPH] 1 (Q8MI29; physiological direction left-to-right; by similarity)
- Mus musculus (Mouse): Cbr1, Carbonyl reductase [NADPH] 1 (P48758; physiological direction left-to-right; by similarity)
- Oryctolagus cuniculus (Rabbit): CBR1, Carbonyl reductase [NADPH] 1 (P47844; physiological direction left-to-right; by similarity)
- Pongo abelii (Sumatran orangutan) (Pongo pygmaeus abelii): CBR1, Carbonyl reductase [NADPH] 1 (Q5RCU5; physiological direction left-to-right; by similarity)
- Rattus norvegicus (Rat): Cbr1, Carbonyl reductase [NADPH] 1 (P47727; physiological direction left-to-right; by similarity)

Literature: PMID:1597188, PMID:7354056
